Gemcitabine
organism not stated, Comparative Toxicogenomics Database, MeSH D000093542

Interactions in context:
- RRM1 results in increased metabolism of Gemcitabine (PMID 14977831)

Effects on cell and tissue processes:
- BCL2L1 inhibits the reaction [Gemcitabine results in increased apoptotic process], in Pancreas, Tumor Cells, Cultured (PMID 14750167)
- [Gemcitabine co-treated with Paclitaxel] results in increased apoptotic process, in Plasma Cells, Tumor Cells, Cultured (PMID 16969509)
